MNXR206263: reaction in the MetaNetX namespace

Reaction: 1-Docosatetraenoylglycerophosphocholine (Delta 7, 10, 13, 16), Sn1-Lpc (22:4) (MNXM1560710) + R total 2 position (MNXM1563867) = Phosphatidylcholine (MNXM1564056) + H2O (WATER)
Not balanced or not checked.
Compounds:
- 1-Docosatetraenoylglycerophosphocholine (Delta 7, 10, 13, 16), Sn1-Lpc (22:4) (MNXM1560710; vmhM:pcholn224_hs), C30H55NO7P, charge 1, SMILES CCCCCC=CCC=CCC=CCC=CCCCCCC(=O)OCC(O)COP(=O)(O)OCC[N+](C)(C)C
- R total 2 position (MNXM1563867; vmhM:Rtotal2), CO2*, charge -1, SMILES [*]C(=O)[O-]
- Phosphatidylcholine (MNXM1564056; vmhM:pchol_hs), C10H18NO8P*2, charge 0, SMILES [*]C(=O)OCC(COP(=O)([O-])OCC[N+](C)(C)C)OC([*])=O
- H2O (WATER; mnx:WATER), H2O, charge 0, SMILES [H]O[H]

The same reaction in each source database:
- VMH PCHOLN224_HSPLA2: Water + Phosphatidylcholine => h + R total 2 position + 1-Docosatetraenoylglycerophosphocholine (Delta 7, 10, 13, 16), Sn1-Lpc (22:4)
